Automatic matches of the figure's words to Homo sapiens gene names (unchecked): CS, C6, KLHL27, C2, C3, ACE, MAL

Caption: Lumped network of the carbon metabolism of Rhodobacter sphaeroides, including pathways for substrate uptake and product formation. Substrates are highlighted in different colors, each describing a different growth mode (light blue: chemoheterotrophic; light orange: photoheterotrophic; light yellow: photo‐ or chemolitho‐autotrophic). The three carbon products described in this review are highlighted: 5‐aminolevulinic acid (5‐ALA, yellow); isoprenoids (red) and poly‐β‐hydroxybutyrate (PHB, green). Some pathways with parallel flux are highlighted, for example, glycolysis: Emden–Meyerhof–Parnas (red); Entner–Doudoroff (gray); isoprenoid synthesis: 2‐C‐methyl‐d‐erythritol 4‐phosphate (MEP) pathway (blue); mevalonate pathway (orange). AcAc‐CoA, acetoacetyl‐CoA; Ac‐CoA, acetyl‐CoA; ACE, acetate; BUT, butyrate; CBB, Calvin–Benson–Bassham cycle; CO, carbon monoxide; F6P, fructose‐6 phosphate; FOR, formate; FRU, fructose; G6P, glucose‐6 phosphate; GAP, glyceraldehyde‐3 phosphate; GL6P, 6‐phosphoglucanolactone; GLU, glucose; GLY, glycerol; IPP, isopentenyl pyrophosphate; LAC, lactate; MAL, malate; MET, methanol; PPP, pentose phosphate pathway; PRO, propionate; PYR, pyruvate; RIB, ribose; SUC, succinate; TCA, Krebs cycle; XYL, xylose. The figure has been adapted from (Imam et al., ; Orsi, Mougiakos, et al., ; Tabita, ) [Color figure can be viewed at wileyonlinelibrary.com]
Paper: The transition of Rhodobacter sphaeroides into a microbial cell factory. Enrico Orsi, et al. Biotechnol Bioeng. 2021 Feb;118(2):531-541. PMC7894463, F2
Pathway figure: Lumped network of the carbon metabolism of Rhodobacter sphaeroides, including pathways for substrate uptake and product formation
